Relations of Homo sapiens CCDC144NL-AS1 in Comparative Toxicogenomics Database, through Pathway Commons
Gene-to-gene relations here were derived automatically, often by joining two papers through a shared chemical. They need not mean that one gene acts on the other.

CCDC144NL-AS1 has its expression controlled by NOG [PMID 27188386].
CCDC144NL-AS1 is affected by dorsomorphin [PMID 27188386]; phenylmercury acetate [PMID 27188386]; trichostatin A [PMID 27188386].